Subunit: POLR2A
Organism: Homo sapiens

Complexes listed under this subunit:
1. BRD4, POLR2A [PDB; PDB:6g0r]
2. POLR2A, SPEN [PDB; PDB:7z1k]
3. POLR2A, TDRD3 [PDB; PDB:2lto]
4. POLR2A, RPRD1A [PDB; PDB:4jxt]
5. RECQL5, POLR2A [PDB; PDB:9ei2]
6. POLR2A, RPRD1B x2 [PDB; PDB:9b9l]
7. SCAF4 x5, POLR2A x5 [PDB; PDB:6xkb]
8. RNAPIIo: POLR2C, POLR2A, POLR2B [SPIKE]
9. POLR2A x2, CTDSP1 x2 [PDB; PDB:2ghq, PDB:2ght]
10. POLR2A x2, PHF3 x2 [PDB; PDB:6q5y, PDB:6ic8, PDB:6ic9]
11. HT_SC_Cluster99: SLC35G6, POLR2A, POLR2B, RPAP2, TRIM2 [Compleat]
12. POL2R-SYMPK-SSU72 complex: POLR2A, SYMPK, SSU72 [CORUM; PMID 20861839]
13. BRCA1-BARD1-POLR2A complex: POLR2A, BRCA1, BARD1 [CORUM, Compleat; PMID 15886201]
14. POLR2A x2, SCAF8 x2 [PDB; PDB:3d9m, PDB:3d9p, PDB:3d9k, PDB:3d9n, PDB:3d9l, PDB:3d9o]
15. CPSF6-ITCH-NUDT21-POLR2A complex: NUDT21, POLR2A, CPSF6, ITCH [CORUM, Compleat; PMID 16055720]
16. CPSF6-ITCH-NUDT21-POLR2A-UBAP2L complex: NUDT21, POLR2A, UBAP2L, CPSF6, ITCH [CORUM, Compleat; PMID 16055720]
17. HES1 promoter corepressor complex: POLR2A, CDK7, RBPJ, EP300, SUPT6H, CREBBP [CORUM, Compleat; PMID 15546612]
18. Actin-ribonucleoprotein complex (POLR2A, GTF2F1, HNRNPU): POLR2A, GTF2F1, HNRNPU [CORUM, Compleat; PMID 15711563]
19. POLR2D, TP53, POLR2C, POLR2E, POLR2A, POLR2B, POLR2I, POLR2H, POLR2J, POLR2K, POLR2F, POLR2G, POLR2L [PDB; PDB:6xre]
20. CPSF6-EWSR1-ITCH-NUDT21-POLR2A-UBAP2L complex: NUDT21, POLR2A, EWSR1, UBAP2L, CPSF6, ITCH [CORUM, Compleat; PMID 16055720]
21. POLR2A-CCNT1-CDK9-NCL-LEM6-CPSF2 complex: CCNT1, NUCLEOLIN, POLR2A, CDK9, CPSF2, PPARGC1A [CORUM, Compleat; PMID 10983978]
22. RNA pol II containing coactivator complex Tat-SF: SUPT5H, HTATSF1, NUCLEOLIN, POLR2A, CDK9 [CORUM, Compleat; PMID 10393184]
23. SMN-PolII-RHA complex: GEMIN2, SNRPB2, SNRPB, TBP, POLR2A, GEMIN4, SNRPN, GTF2B, DHX9, DDX20 [CORUM, Compleat; PMID 11149922]
24. CAMK2-delta-MASH1 promoter-coactivator complex: PARP1, SRC, POLR2A, CAMK2D, HES1, NONO, CREBBP, KAT2B [CORUM, Compleat; PMID 15607978]
25. POLR2D, RECQL5, POLR2C, POLR2E, POLR2A, POLR2B, POLR2I, POLR2H, POLR2J, POLR2K, POLR2F, POLR2G, POLR2L [PDB; PDB:9ei4, PDB:9ei1, PDB:9ei3]
26. SUPT5H, POLR2D, POLR2C, POLR2E, POLR2A, POLR2B, POLR2I, POLR2H, POLR2J, POLR2K, ELOF1, POLR2F, POLR2G, POLR2L, SUPT4H1, SUPT6H [PDB; PDB:8xrm]
27. POLR2D, POLR2M, POLR2C, POLR2E, POLR2A, POLR2B, POLR2I, POLR2H, POLR2J, POLR2K, POLR2F, POLR2G, POLR2L, UVSSA, POLR2J2, POLR2J3 [KEGG-MEDICUS]
28. POLR2D, POLR2C, POLR2E, POLR2A, POLR2B, POLR2I, POLR2H, POLR2J, POLR2K, POLR2F, POLR2G, POLR2L, UVSSA, POLR2M, POLR2J2, POLR2J3 [KEGG-MEDICUS]
29. RNA polymerase II complex, (CBP, RPBI, PCAF, BAF47), chromatin structure modifying: POLR2A, SMARCB1, CREBBP, KAT2B [CORUM, Compleat; PMID 9710619]
30. RNA Polymerase II: POLR2D, POLR2M, POLR2C, POLR2E, POLR2A, POLR2B, POLR2I, POLR2H, POLR2J, POLR2K, POLR2F, POLR2G, POLR2L, POLR2M, POLR2J2, POLR2J3 [SIGNOR]
31. Set2: POLR2D, NSD2, SLC35G6, POLR2C, POLR2E, POLR2A, POLR2B, POLR2I, POLR2H, POLR2J, POLR2K, POLR2G, SETD2, NSD3, POLR2J2, POLR2J3 [Compleat; PMID 12736296]
32. Integrator-RNAPII complex: POLR2A, POLR2B, INTS11, INTS3, INTS5, INTS8, INTS1, INTS12, INTS4, INTS2, INTS9, INTS7, INTS10, INTS6 [CORUM, Compleat; PMID 16239144]
33. HES1 promoter-Notch enhancer complex: CCNT1, POLR2A, NOTCH1, CDK8, CDK7, CDK9, RBPJ, EP300, MED1, SUPT6H, MAML1, INPP5K, SUPT16H [CORUM, Compleat; PMID 15546612]
34. Integrator: POLR2D, POLR2E, POLR2A, POLR2B, POLR2H, INTS11, INTS3, INTS5, INTS8, INTS1, INTS12, INTS4, INTS2, INTS9, INTS7, INTS10, INTS6 [Compleat; PMID 16239144]
35. RNA polymerase II complex (CBP, PCAF, RPB1, BAF47, CYCC, CDK8), chromatin structure modifying: CCNC, POLR2A, CDK8, SMARCB1, CREBBP, KAT2B [CORUM, Compleat; PMID 9710619]
36. POLR2D, GTF2F2, POLR2C, POLR2E, TBP, POLR2A, GTF2E1, GTF2E2, POLR2B, GTF2F1, POLR2I, POLR2H, POLR2J, GTF2A1, GTF2A2, POLR2K, POLR2F, POLR2G, POLR2L, GTF2B [PDB; PDB:5iyd]
37. BRCA1-core RNA polymerase II complex: POLR2D, POLR2C, POLR2E, POLR2A, POLR2B, POLR2I, BRCA1, POLR2H, POLR2J, POLR2K, POLR2F, POLR2G, POLR2L [CORUM, Compleat; PMID 10725406]
38. RNA polymerase II complex (RPB1, RAP74, CDK8, CYCC, SRB7, BAF190, BAF47), chromatin structure modifying: CCNC, POLR2A, GTF2F1, CDK8, SMARCA2, SMARCB1, MED21 [CORUM; PMID 9710619]
39. PolII-TFIIF: POLR2D, YEATS4, SLC35G6, GTF2F2, POLR2C, POLR2E, POLR2A, POLR2B, GTF2F1, POLR2I, POLR2H, POLR2J, POLR2K, POLR2F, POLR2G, POLR2L, POLR2J2, POLR2J3 [Compleat; PMID 14749386]
40. DNA-directed RNA polymerase II complex: POLR2D, SLC35G6, POLR2C, POLR2E, POLR2A, POLR2B, POLR2I, POLR2H, POLR2J, POLR2K, POLR2F, POLR2G, POLR2L, POLR2J2, POLR2J3 [Compleat; PMID 2070414]
41. RNA polymerase II complex, chromatin structure modifying: ERCC3, CCNC, POLR2A, GTF2F1, CDK8, SMARCA2, SMARCA4, GTF2B, SMARCB1, MED21, GTF2H3, CREBBP, KAT2B [CORUM, Compleat; PMID 9710619]
42. RNA polymerase II complex (RPB1, RAP74, CDK8, CYCC, SRB7, BAF190, BAF47), chromatin structure modifying: CCNC, POLR2A, GTF2F1, CDK8, SMARCA2, SMARCA4, SMARCB1, MED21 [Compleat; PMID 9710619]
43. RNA polymerase II (RNAPII): POLR2D, GTF2F2, POLR2C, POLR2E, POLR2A, POLR2B, GTF2F1, POLR2I, POLR2H, POLR2J, POLR2K, POLR2F, POLR2G, POLR2L, GTF2B, RPAP1, CTDP1 [CORUM, Compleat; PMID 15282305]
44. POLR2D, GTF2F2, POLR2C, POLR2E, TBP, TCEA1, POLR2A, GTF2E1, GTF2E2, POLR2B, GTF2F1, POLR2I, POLR2H, POLR2J, GTF2A1, GTF2A2, POLR2K, POLR2F, POLR2G, POLR2L, GTF2B [PDB; PDB:5iya, PDB:5iyc, PDB:5iyb]
45. RNA polymerase II complex, chromatin structure modifying: TBP, CCNC, POLR2A, GTF2E1, GTF2H1, GTF2F1, CDK8, SMARCA2, GTF2B, SMARCB1, MED21, DRAP1, PCSK4, SMARCC2, SMARCC1, SMARCD1 [CORUM; PMID 9710619]
46. PolII(G): POLR2D, POLR2M, POLR2C, POLR2E, POLR2A, POLR2B, POLR2I, POLR2H, POLR2J, POLR2K, POLR2F, POLR2G, POLR2L [Compleat, ComplexPortal, PDB; PMID 30190596, 14755292, 16769904; PDB:6drd, PDB:2C35, PDB:6DRD]
47. DNA-directed RNA polymerase II, core complex: POLR2D, URI1, POLR2C, POLR2E, POLR2A, POLR2B, POLR2I, POLR2H, POLR2J, POLR2F, POLR2G, POLR2L, ZNF768, PPARGC1A [Compleat; PMID 9819440, 12588810, 9528765, 9852112]
48. POLR2D, GTF2F2, ERCC2, POLR2C, POLR2E, ERCC3, TBP, POLR2A, GTF2E1, GTF2E2, POLR2B, GTF2F1, POLR2I, POLR2H, POLR2J, GTF2A1, GTF2A2, POLR2K, POLR2F, POLR2G, POLR2L, GTF2B, GTF2H2, GTF2H3, GTF2H5, GTF2H4 [PDB; PDB:5iy9]
49. PolII-Med: POLR2D, MED7, MED14, MED6, IVL, SLC35G6, POLR2C, POLR2E, CCNC, POLR2A, POLR2B, POLR2I, CDK8, POLR2H, POLR2J, POLR2K, POLR2F, POLR2G, POLR2L, MED21, MED10, CDK19, POLR2J2, POLR2J3, MED11 [Compleat; PMID 11383511]
50. Paf1-RNA polymerase II: POLR2D, YEATS4, SLC35G6, GTF2F2, POLR2C, POLR2A, POLR2B, GTF2F1, POLR2I, POLR2H, POLR2K, POLR2F, POLR2G, GTF2B, CDC73, CTR9, PAF1, LEO1, RTF1, CNOT6L, CNOT6 [Compleat; PMID 11884586, 9032243, 9891041]
51. RNA polymerase II complex, chromatin structure modifying: TBP, CCNC, POLR2A, GTF2E1, GTF2H1, GTF2F1, CDK8, SMARCA2, SMARCA4, GTF2B, SMARCB1, MED21, DRAP1, SMARCD3, PCSK4, SMARCC2, SMARCC1, SMARCD2, SMARCD1 [Compleat; PMID 9710619]
52. POLR2D, GTF2F2, ERCC2, POLR2C, POLR2E, ERCC3, TBP, TCEA1, POLR2A, GTF2E1, GTF2E2, POLR2B, GTF2F1, POLR2I, POLR2H, POLR2J, GTF2A1, GTF2A2, POLR2K, POLR2F, POLR2G, POLR2L, GTF2B, GTF2H2, GTF2H3, GTF2H5, GTF2H4 [PDB; PDB:5iy7, PDB:5iy6, PDB:5iy8]
53. POLR2D, GTF2F2, ERCC2, POLR2C, POLR2E, ERCC3, TBP, TCEA1, POLR2A, GTF2E1, GTF2E2, POLR2B, GTF2H1, GTF2F1, POLR2I, CDK7, CCNH, MNAT1, POLR2H, POLR2J, GTF2A1, GTF2A2, POLR2K, POLR2F, POLR2G, POLR2L, GTF2B, GTF2H2, GTF2H3, GTF2H5, GTF2H4 [PDB; PDB:6o9l]
54. RNA polymerase II holoenzyme complex: POLR2D, GTF2F2, ERCC2, POLR2C, POLR2E, ERCC3, TBP, POLR2A, GTF2E1, GTF2E2, POLR2B, GTF2H1, GTF2F1, POLR2I, POLR2H, POLR2J, POLR2K, POLR2F, POLR2G, POLR2L, GTF2B, GTF2H2, GTF2H3, GTF2H4 [CORUM, Compleat; PMID 9305922]
55. BRCA1-RNA polymerase II complex: POLR2D, GTF2F2, ERCC2, POLR2C, POLR2E, ERCC3, TBP, POLR2A, GTF2E1, GTF2E2, POLR2B, GTF2H1, GTF2F1, POLR2I, BRCA1, POLR2H, POLR2J, POLR2K, POLR2F, POLR2G, POLR2L, GTF2B, MED21, GTF2H2, GTF2H3, GTF2H4 [CORUM, Compleat; PMID 9159119]
56. RNA polymerase II core complex: POLR2D, POLR2C, POLR2E, POLR2A, POLR2B, POLR2I, POLR2H, POLR2J, POLR2K, POLR2F, POLR2G, POLR2L [CORUM, Compleat, ComplexPortal, PDB, SPIKE; PMID 8265347, 8524256, 7803819, 1518060, 8797801, 8034326, 9256063, 14755292, 1542581, 2187864, 16769904, 7651387, 9852112, 9528765; PDB:8xso, PDB:2C35, PDB:9ehz]
57. MED19, POLR2D, MED7, MED14, MED24, MED6, GTF2F2, ERCC2, POLR2C, POLR2E, ERCC3, TBP, POLR2A, GTF2E1, GTF2E2, POLR2B, GTF2H1, GTF2F1, POLR2I, CDK7, CCNH, MNAT1, POLR2H, POLR2J, GTF2A1, GTF2A2, POLR2K, POLR2F, POLR2G, POLR2L, GTF2B, MED21, GTF2H2, GTF2H3, MED22, MED27, GTF2H5, MED25, GTF2H4, MED8, MED30, MED15, MED10, MED18, MED28, MED20, MED4, MED17, MED9, MED29, MED11, MED23, MED16, MED31 [PDB; PDB:7lbm]
58. HT_SC_Cluster3: SUPT5H, POLR3A, POLR1C, POLR3G, POLR2D, CRCP, TCEA3, BBOX1, POLR1A, YEATS4, POLR3D, SLC35G6, POLR1D, GTF2F2, POR, POLR2C, POLR2E, TCEA1, POLR2A, POLR2B, GTF2F1, POLR2I, POLR2H, POLR2J, POLR2K, POLR2F, POLR2G, POLR2L, SUPT4H1, TCOF1, TCEA2, POLR1F, TCEANC, SLC7A6OS, POLR3GL, POLR3C, POLR2J2, POLR1E, MAF1, POLR2J3, POLR3F, POLR1B, TMLHE, POLR3E, POLR3B, POLR1H, MTRR, POLR3K, POLR3H [Compleat]